Regulon: NarP regulon
Organism: Shewanella woodyi ATCC 51908
Source: RegPrecise 3
Regulator type: Transcription factor
Regulation mode: activator (repressor)
Size: 19 genes in 10 operons
Method: comparative genomics reconstruction; positions are relative to the first gene's start codon
Biological process: Nitrate and nitrite respiration
Effector: Nitrite; Nitrate
Regulator family: LuxR
Regulator locus tag: Swoo_0970
Regulog: NarP - Shewanellaceae

Regulated operons:
Operon napE2-napD2-napA2-napB2-napC2
  Site: TACCAAGTTAGAGGTA at -157 (score 4.4)
  napE2 (Swoo_2682): Periplasmic nitrate reductase component NapE
  napD2 (Swoo_2681): Periplasmic nitrate reductase component NapD
  napA2 (Swoo_2680): Periplasmic nitrate reductase precursor (EC 1.7.99.4)
  napB2 (Swoo_2679): Nitrate reductase cytochrome c550-type subunit
  napC2 (Swoo_2678): Cytochrome c-type protein NapC
Operon SO3141
  Site: TACCTCTTTAGTAGTA at -161 (score 5.1)
  SO3141 (Swoo_4517): Nonaheme cytochrome c lipoprotein
Operon nrfA
  Site: TACCTCATAAGGGGTA at -100 (score 5)
  nrfA (Swoo_0972): Nitrite reductase, cytochrome c(552) (EC 1.7.2.2)
Operon ompW
  Site: TATCTATAAGTGGGTA at -133 (score 4.1)
  ompW (Swoo_3207): Outer membrane protein W precursor
Operon napD-napA-napB
  Site: TACCCCTTACTAGGTA at -124 (score 5)
  napD (Swoo_4109): Periplasmic nitrate reductase component NapD
  napA (Swoo_4110): Periplasmic nitrate reductase precursor (EC 1.7.99.4)
  napB (Swoo_4111): Nitrate reductase cytochrome c550-type subunit
Operon Shew_2655
  Sites: TACCACTTTATAGGTA at -164 (score 5); TACCACTTAATTAGTA at -150 (score 4.8)
  Shew_2655 (Swoo_3303): Conserved hypothetical protein
Operon mtrC-mtrA-mtrB
  Site: TACCCCTTTATAAATA at -218 (score 5)
  mtrC (Swoo_3125): Surface localized decaheme cytochrome c lipoprotein, MtrC
  mtrA (Swoo_3126): Periplasmic decaheme cytochrome c, MtrA
  mtrB (Swoo_3127): Outer membrane protein, MtrB
Operon SO4520
  Site: TAACTCTAAAGTGGTA at -107 (score 4.8)
  SO4520 (Swoo_4806): Coproporphyrinogen III oxidase, oxygen-independent
Operon narQ-narP
  Site: TACCCCTTATGAGGTA at -160 (score 5.2)
  narQ (Swoo_0971): Nitrate/nitrite sensor protein NarQ (EC 2.7.3.-)
  narP (Swoo_0970): Nitrate/nitrite response regulator protein NarP, LuxR family
Operon omcA
  Site: TACCCCTAAAGAAATA at -209 (score 5.1)
  omcA (Swoo_3124): Surface localized decaheme cytochrome c lipoprotein, OmcA
